Fe(III)-[leghemoglobin] (cpd42541) in ModelSEED biochemistry

Consumed in:
- NADPH + 2 Fe(III)-[leghemoglobin] <=> NADP + H+ + 2 Fe(II)-[leghemoglobin] (rxn49037)
- NADH + 2 Fe(III)-[leghemoglobin] <=> NAD + H+ + 2 Fe(II)-[leghemoglobin] (rxn49038)